NrdR regulon
Lactobacillus johnsonii NCC 533, RegPrecise 3

Biological process: Deoxyribonucleotide biosynthesis
Effector: Deoxyribonucleotides
Regulator family: NrdR
Regulator locus tag: LJ1648
Regulog: NrdR - Lactobacillaceae
Regulator type: Transcription factor
Regulation mode: repressor
Size: 5 genes in 3 operons
Method: comparative genomics reconstruction; positions are relative to the first gene's start codon

Regulated operons:
- dgk1-dgk2. Sites: CTACCAGATATTGAAT at -56 (score 4.5); AAACTATATATTGTAG at -26 (score 5.3). Genes: dgk1 (LJ1824): Deoxyadenosine kinase (EC 2.7.1.76) / Deoxyguanosine kinase (EC 2.7.1.113); dgk2 (LJ1825): Deoxyadenosine kinase (EC 2.7.1.76) / Deoxyguanosine kinase (EC 2.7.1.113).
- pnuN. Site: GCACAATATATTGTGT at -46 (score 5.7). Genes: pnuN (LJ0643): NrdR-regulated deoxyribonucleotide transporter, PnuC-like.
- nrdD-nrdG. Site: CTACAATATCATGTAG at -63 (score 4.6). Genes: nrdD (LJ0137): Ribonucleotide reductase of class III (anaerobic), large subunit (EC 1.17.4.2); nrdG (LJ0138): Ribonucleotide reductase of class III (anaerobic), activating protein (EC 1.97.1.4).
